(GalNAc)2(GlcA)1(S)2 (cpd21712) in ModelSEED biochemistry

KEGG G12336

Formed in:
- H2O + (GalNAc)2(GlcA)1(LIdoA)1(S)2 <=> L-Iduronic acid + (GalNAc)2(GlcA)1(S)2 (rxn39876)
Consumed in:
- H2O + (GalNAc)2(GlcA)1(S)2 <=> Sulfate + (GalNAc)2(GlcA)1(S)1 (rxn39877)
- H2O + (GalNAc)2(GlcA)1(S)2 <=> Chondroitin 4-sulfate + N-Acetylgalactosamine 4-sulfate (rxn39879)